MNXR153811: Efflux of 15, 31-O-Didesmethyl-tacrolimus into bile

Reaction: H(+) (MNXM1) [side 1] + ADP (MNXM40333) [side 1] + 15, 31-O-Didesmethyl-tacrolimus (MNXM744405) [side 2] + phosphate (MNXM9) [side 1] = ATP (MNXM3) [side 1] + 15, 31-O-Didesmethyl-tacrolimus (MNXM744405) [side 1] + H2O (WATER) [side 1]
Mass and charge balanced. Transport between compartments.
Compounds:
- H(+) (MNXM1; mnx:PROTON), H, charge 1, SMILES [H+]
- ADP (MNXM40333; chebi:456216), C10H12N5O10P2, charge -3, SMILES NC1=NC=NC2=C1N=CN2[C@@H]1O[C@H](COP(=O)([O-])OP(=O)([O-])[O-])[C@@H](O)[C@H]1O
- 15, 31-O-Didesmethyl-tacrolimus (MNXM744405; biggM:1531tacr), C42H65NO12, charge 0, SMILES C=CCC1/C=C(\C)CC(C)CC(O)C2OC(O)(C(=O)C(=O)N3CCCCC3C(=O)OC(/C(C)=C/C3CCC(O)C(O)C3)C(C)C(O)CC1=O)C(C)CC2OC
- phosphate (MNXM9; chebi:43474), HO4P, charge -2, SMILES [H]OP(=O)([O-])[O-]
- ATP (MNXM3; chebi:30616), C10H12N5O13P3, charge -4, SMILES NC1=NC=NC2=C1N=CN2[C@@H]1O[C@H](COP(=O)([O-])OP(=O)([O-])OP(=O)([O-])[O-])[C@@H](O)[C@H]1O
- H2O (WATER; mnx:WATER), H2O, charge 0, SMILES [H]O[H]

The same reaction in each source database:
- BiGG 1531TACRteb (Efflux of 15, 31-O-Didesmethyl-tacrolimus into bile): ADP C10H12N5O10P2 [cytosol] + H+ [cytosol] + Phosphate [cytosol] + 15, 31-O-Didesmethyl-tacrolimus [extracellular] = ATP C10H12N5O13P3 [cytosol] + H2O H2O [cytosol] + 15, 31-O-Didesmethyl-tacrolimus [cytosol]
